Curated chemical-gene interactions, Comparative Toxicogenomics Database
Organism: Chironomus tentans

The compound results in decreased expression of mRNA:
- HBA, HBB (PMID 16624371)

The compound results in increased expression of mRNA:
- HSC70, HSP70 (PMID 16624371)

Compound: Paraquat (MeSH D010269)
